Organism: Laribacter hongkongensis HLHK9
Source: RegPrecise 3
Regulator type: Transcription factor
Regulation mode: repressor
Size: 3 genes in 2 operons
Method: comparative genomics reconstruction; positions are relative to the first gene's start codon

Regulated operons:
- bioB-bioF. Site: CTGTTTATA-(14)-GTTTGACAG at -900 (score 7). Genes: bioB (LHK_00097): Biotin synthase (EC 2.8.1.6); bioF (LHK_00098): 8-amino-7-oxononanoate synthase (EC 2.3.1.47).
- COG1040. Site: CTGTCAAAC-(14)-TATAAACAG at 12 (score 7). Genes: COG1040 (LHK_00099): Competence protein F homolog, phosphoribosyltransferase domain; protein YhgH required for utilization of DNA as sole source of carbon and energy.

Regulon: BirA regulon
Biological process: Biotin biosynthesis
Effector: Biotin
Regulator family: BirA
Regulator locus tag: LHK_03252
Regulog: BirA - Various betaproteobacteria
